Organism: Homo sapiens
Source: CollecTRI2
Regulator class: DNA-binding transcription factor
Content: signed links from curated resources and from text mining of abstracts (ExTRI2); counts in brackets are statements of an increase or a decrease

Activated targets (28):
- GDNF (glial cell derived neurotrophic factor): ExTRI2, GEREDB (2 up, 0 down); PMID 17300925
- MYRF (myelin regulatory factor): ExTRI2; PMID 15788460
- SLC12A2 (solute carrier family 12 member 2): ExTRI2; PMID 15955062
- HIF1A (hypoxia inducible factor 1 subunit alpha): ExTRI2; PMID 31301290
- MYF6 (myogenic factor 6): ExTRI2, GEREDB (2 up, 0 down); PMID 15788460
- PAX2 (paired box 2): ExTRI2; PMID 17300925
- MYOG (myogenin): ExTRI2 (2 up, 1 down); PMID 15788460, 20716948, 20696153, 11313460, 10490620
- CKM (creatine kinase, M-type): ExTRI2; PMID 14966291
- IDH1 (isocitrate dehydrogenase (NADP(+)) 1): ExTRI2 (2 up, 0 down); PMID 36601689
- FGF8 (fibroblast growth factor 8): ExTRI2; PMID 16530750
- TBX1 (T-box transcription factor 1): ExTRI2; PMID 16530750
- MET (MET proto-oncogene, receptor tyrosine kinase): ExTRI2; PMID 33046796
- PAX8 (paired box 8): ExTRI2; PMID 17300925
- DEPTOR (DEP domain containing MTOR interacting protein): ExTRI2; PMID 23563706
- STAT3 (signal transducer and activator of transcription 3): ExTRI2; PMID 32064163
- BCL2L1 (BCL2 like 1): ExTRI2; PMID 16938278
- MYOD1 (myogenic differentiation 1): ExTRI2, GEREDB (3 up, 1 down); PMID 15788460, 23637613
- PAX3 (paired box 3): ExTRI2, GEREDB (2 up, 0 down); PMID 15788460, 17098221
- SRY (sex determining region Y): ExTRI2; PMID 23987514
- ATP1A1 (ATPase Na+/K+ transporting subunit alpha 1): ExTRI2; PMID 9990334
- AKT1 (AKT serine/threonine kinase 1): ExTRI2 (3 up, 0 down); PMID 31301290, 36739191, 23563706
- UBA52 (ubiquitin A-52 residue ribosomal protein fusion product 1): SIGNOR (2 up, 0 down); PMID 9826681
- VEGFA (vascular endothelial growth factor A): ExTRI2; PMID 31301290
- MYF5 (myogenic factor 5): ExTRI2; PMID 17592144
- YAP1 (Yes1 associated transcriptional regulator): ExTRI2 (2 up, 0 down); PMID 33046796
- RET (ret proto-oncogene): ExTRI2; PMID 33046796
- SLTM (SAFB like transcription modulator): ExTRI2; PMID 33046796
- WNT5B (Wnt family member 5B): ExTRI2; PMID 16530750

Repressed targets (4):
- BAX (BCL2 associated X, apoptosis regulator): ExTRI2; PMID 37093251
- CASP9 (caspase 9): ExTRI2; PMID 37093251
- EYA2 (EYA transcriptional coactivator and phosphatase 2): ExTRI2; PMID 17098221
- SCX (scleraxis bHLH transcription factor): GEREDB; PMID 15788460

Targets with no sign in the literature, given a positive sign by the database's default rules (3):
- SF1 (splicing factor 1): ExTRI2; PMID 23987514
- ZFPM2 (zinc finger protein, FOG family member 2): ExTRI2; PMID 23987514
- NR5A1 (nuclear receptor subfamily 5 group A member 1): ExTRI2; PMID 23987514

Regulator: SIX4 (SIX homeobox 4)
